A logical model


Species
- TF_space_LMX1A/B_complex: symbol csa1594; levels 0-1; fixed; hgnc 6653; GeneID 4009; UniProt Q8TE12 LMX1A; Ensembl ENSG00000162761; hgnc LMX1A; refseq NM_177398; hgnc 6654; GeneID 4010
- TF_space_PITX3_complex: symbol csa1549; levels 0-1; hgnc PITX3; refseq NM_005029; GeneID 5309; hgnc 9006; UniProt O75364 PITX3; Ensembl ENSG00000107859
- TF_space_FOXA1/2_complex: symbol csa1596; levels 0-1; fixed; GeneID 3170; hgnc FOXA2; UniProt Q9Y261 FOXA2; refseq NM_021784; Ensembl ENSG00000125798; hgnc 5022; hgnc FOXA1; Ensembl ENSG00000129514
- TF_space_NR4A2_complex: symbol csa1548; levels 0-1; Ensembl ENSG00000153234; UniProt P43354 NR4A2; hgnc NR4A2; GeneID 4929; refseq NM_006186; hgnc 7981
- NKX6-1_rna: symbol sa11316; levels 0-1; GeneID 4825; hgnc NKX6-1; refseq NM_006168; hgnc 7839; Ensembl ENSG00000163623; UniProt P78426 NKX6-1
- LMX1A_rna: symbol sa10080; levels 0-1; hgnc 6653; GeneID 4009; UniProt Q8TE12 LMX1A; Ensembl ENSG00000162761; hgnc LMX1A; refseq NM_177398
- VIP_rna: symbol sa9785; levels 0-1; hgnc VIP; Ensembl ENSG00000146469; GeneID 7432; refseq NM_003381; hgnc 12693; UniProt P01282 VIP
- LRRK2: symbol sa11241; levels 0-1; fixed; GeneID 120892; UniProt Q5S007 LRRK2; refseq NM_198578; hgnc 18618; refseq XM_058513; Ensembl ENSG00000188906; hgnc LRRK2
- EN1_rna: symbol sa10087; levels 0-1; hgnc 3342; GeneID 2019; UniProt Q05925 EN1; hgnc EN1; refseq NM_001426; Ensembl ENSG00000163064
- COX5B_rna: symbol sa9777; levels 0-1; refseq NM_001862; GeneID 1329; hgnc 2269; hgnc COX5B; UniProt P10606 COX5B; Ensembl ENSG00000135940
- SNCA: symbol sa11649; levels 0-1; fixed; hgnc 11138; Ensembl ENSG00000145335; hgnc SNCA; refseq NM_000345; UniProt P37840 SNCA; GeneID 6622
- PIAS4: symbol sa11648; levels 0-1; fixed; GeneID 51588; hgnc 17002; refseq NM_015897; hgnc PIAS4; UniProt Q8N2W9 PIAS4; Ensembl ENSG00000105229
- RET_rna: symbol sa9780; levels 0-1; GeneID 5979; hgnc 9967; hgnc RET; Ensembl ENSG00000165731; refseq NM_020975; UniProt P07949 RET
- NCOR2: symbol sa10259; levels 0-1; fixed; hgnc NCOR2; refseq NM_006312; UniProt Q9Y618 NCOR2; Ensembl ENSG00000196498; hgnc 7673; GeneID 9612
- DDC_rna: symbol sa9782; levels 0-1; hgnc 2719; GeneID 1644; Ensembl ENSG00000132437; refseq NM_000790; hgnc DDC; UniProt P20711 DDC
- TFEB_rna: symbol sa10077; levels 0-1; hgnc TFEB; hgnc 11753; refseq NM_001167827; Ensembl ENSG00000112561; GeneID 7942; UniProt P19484 TFEB
- RXRA: symbol sa11651; levels 0-1; UniProt P19793 RXRA; Ensembl ENSG00000186350; hgnc 10477; refseq NM_002957; GeneID 6256; hgnc RXRA
- GDNF_rna: symbol sa5942; levels 0-1; hgnc 4232; Ensembl ENSG00000168621; GeneID 2668; UniProt P39905 GDNF; hgnc GDNF; refseq NM_000514
- CFLAR_rna: symbol sa9771; levels 0-1; GeneID 8837; UniProt O15519 CFLAR; hgnc 1876; Ensembl ENSG00000003402; hgnc CFLAR; refseq NM_003879
- KIF1A_rna: symbol sa10072; levels 0-1; GeneID 547; hgnc 888; hgnc KIF1A; refseq NM_138483; Ensembl ENSG00000130294; UniProt Q12756 KIF1A
- COX8A_rna: symbol sa9775; levels 0-1; UniProt P10176 COX8A; GeneID 1351; refseq NM_004074; hgnc COX8A; hgnc 2294; Ensembl ENSG00000176340
- PIN1: symbol sa6022; levels 0-1; fixed; Ensembl ENSG00000127445; hgnc 8988; GeneID 5300; refseq NM_006221; hgnc PIN1; UniProt Q13526 PIN1
- TH_rna: symbol sa11655; levels 0-1; UniProt P07101 TH; hgnc TH; refseq NM_000360; GeneID 7054; hgnc 11782; Ensembl ENSG00000180176
- ALDH1A1_rna: symbol sa10094; levels 0-1; hgnc 402; GeneID 216; UniProt P00352 ALDH1A1; Ensembl ENSG00000165092; hgnc ALDH1A1; refseq NM_000689
- ADCYAP1_rna: symbol sa9772; levels 0-1; hgnc ADCYAP1; Ensembl ENSG00000141433; GeneID 116; hgnc 241; UniProt P18509 ADCYAP1; refseq NM_001117
- mitochondrial_space_biogenesis_phenotype: symbol sa9778; levels 0-1; GO:0007005
- PBX1: symbol sa11315; levels 0-1; fixed; refseq NM_002585; hgnc 8632; GeneID 5087; UniProt P40424 PBX1; hgnc PBX1; Ensembl ENSG00000185630
- retinoic_space_acid_simple_molecule: symbol sa11652; levels 0-1; fixed; CHEBI:26536
- retinoic_space_acid_space_synthesis_phenotype: symbol sa11693; levels 0-1; GO:0002138
- DCTN1_rna: symbol sa10073; levels 0-1; hgnc DCTN1; Ensembl ENSG00000204843; GeneID 1639; hgnc 2711; UniProt Q14203 DCTN1; refseq NM_004082
- DRD2_rna: symbol sa9784; levels 0-1; hgnc DRD2; hgnc 3023; refseq NM_000795; UniProt P14416 DRD2; GeneID 1813; Ensembl ENSG00000149295
- COX5A_rna: symbol sa9776; levels 0-1; Ensembl ENSG00000178741; GeneID 9377; refseq NM_004255; hgnc 2267; UniProt P20674 COX5A; hgnc COX5A
- SLC6A3_rna: symbol sa11281; levels 0-1; UniProt Q01959 SLC6A3; refseq NM_001044; hgnc 11049; GeneID 6531; hgnc SLC6A3; Ensembl ENSG00000142319
- DYNC1H1_rna: symbol sa10074; levels 0-1; refseq NM_001376; hgnc DYNC1H1; GeneID 1778; hgnc 2961; UniProt Q14204 DYNC1H1; Ensembl ENSG00000197102
- EN1: symbol sa11653; levels 0-1; hgnc 3342; GeneID 2019; UniProt Q05925 EN1; hgnc EN1; refseq NM_001426; Ensembl ENSG00000163064
- PRKAA2_rna: symbol sa9770; levels 0-1; UniProt P54646 PRKAA2; refseq NM_006252; hgnc PRKAA2; GeneID 5563; hgnc 9377; Ensembl ENSG00000162409
- PARK7: symbol sa8822; levels 0-1; hgnc 16369; hgnc PARK7; Ensembl ENSG00000116288; refseq NM_007262; GeneID 11315; UniProt Q99497 PARK7
- SLC18A2_rna: symbol sa9781; levels 0-1; UniProt Q05940 SLC18A2; hgnc SLC18A2; refseq NM_003054; Ensembl ENSG00000165646; GeneID 6571; hgnc 10935
- SESN3_rna: symbol sa9769; levels 0-1; hgnc 23060; UniProt P58005 SESN3; Ensembl ENSG00000149212; hgnc SESN3; GeneID 143686; refseq NM_144665
- PITX3_rna: symbol sa5936; levels 0-1; hgnc PITX3; refseq NM_005029; GeneID 5309; hgnc 9006; UniProt O75364 PITX3; Ensembl ENSG00000107859
- SFPQ: symbol sa8825; levels 0-1; hgnc SFPQ; UniProt P23246 SFPQ; Ensembl ENSG00000116560; hgnc 10774; refseq NM_005066; GeneID 6421
- BDNF_rna: symbol sa10258; levels 0-1; Ensembl ENSG00000176697; hgnc 1033; hgnc BDNF; GeneID 627; UniProt P23560 BDNF; refseq NM_170735
- KLC1_rna: symbol sa10071; levels 0-1; hgnc KLC1; UniProt Q07866 KLC1; hgnc 6387; Ensembl ENSG00000126214; refseq NM_005552; GeneID 3831
- FOXO1_rna: symbol sa10079; levels 0-1; hgnc 3819; Ensembl ENSG00000150907; refseq NM_002015; GeneID 2308; hgnc FOXO1; UniProt Q12778 FOXO1
- dopamine_space_metabolism_phenotype: symbol sa9787; levels 0-1; GO:0042417
- COX6A1_rna: symbol sa9779; levels 0-1; GeneID 1337; hgnc 2277; hgnc COX6A1; refseq NM_004373; Ensembl ENSG00000111775; UniProt P12074 COX6A1
- SOD1_rna: symbol sa9773; levels 0-1; refseq NM_000454; UniProt P00441 SOD1; Ensembl ENSG00000142168; hgnc 11179; hgnc SOD1; GeneID 6647
- MAP1B_rna: symbol sa10075; levels 0-1; Ensembl ENSG00000131711; GeneID 4131; UniProt P46821 MAP1B; refseq NM_005909; hgnc 6836; hgnc MAP1B
- FOXO3_rna: symbol sa10078; levels 0-1; refseq NM_001455; Ensembl ENSG00000118689; UniProt O43524 FOXO3; GeneID 2309; hgnc FOXO3; hgnc 3821
- autophagy_phenotype: symbol sa11662; levels 0-1; GO:0006914
- PITX3: symbol sa11650; levels 0-1; hgnc PITX3; refseq NM_005029; GeneID 5309; hgnc 9006; UniProt O75364 PITX3; Ensembl ENSG00000107859
- cAMP/cGMP_space_protein_space_kinase: symbol sa6195; levels 0-1; fixed; GO:0004692; GO:0004691
- NR4A2_nucleus: symbol sa8823; levels 0-1; Ensembl ENSG00000153234; UniProt P43354 NR4A2; hgnc NR4A2; GeneID 4929; refseq NM_006186; hgnc 7981
- FOXA2: symbol sa10095; levels 0-1; fixed; GeneID 3170; hgnc FOXA2; UniProt Q9Y261 FOXA2; refseq NM_021784; Ensembl ENSG00000125798; hgnc 5022
- neuron_space_survival_phenotype: symbol sa11657; levels 0-1; GO:0043524
- pacemaking_space_activity_phenotype: symbol sa11660; levels 0-1
- KCNJ6_rna: symbol sa11659; levels 0-1; hgnc 6267; refseq NM_002240; UniProt P48051 KCNJ6; hgnc KCNJ6; Ensembl ENSG00000157542; GeneID 3763
- GCH1_rna: symbol sa11654; levels 0-1; UniProt P30793 GCH1; refseq NM_000161; hgnc GCH1; hgnc 4193; Ensembl ENSG00000131979; GeneID 2643
- MIR133B_rna: symbol sa10092; levels 0-1; Ensembl ENSG00000199080; hgnc 31759; hgnc MIR133B; refseq NR_029903; GeneID 442890
- NR4A2_rna: symbol sa10082; levels 0-1; Ensembl ENSG00000153234; UniProt P43354 NR4A2; hgnc NR4A2; GeneID 4929; refseq NM_006186; hgnc 7981
- NR4A2_nucleus: symbol sa6075; levels 0-1; fixed; Ensembl ENSG00000153234; UniProt P43354 NR4A2; hgnc NR4A2; GeneID 4929; refseq NM_006186; hgnc 7981
- RGS6_rna: symbol sa11658; levels 0-1; UniProt P49758 RGS6; Ensembl ENSG00000182732; hgnc 10002; GeneID 9628; hgnc RGS6; refseq NM_001204416
- NRF1_rna: symbol sa11663; levels 0-1; hgnc 7996; hgnc NRF1; GeneID 4899; refseq NM_001040110; UniProt Q16656 NRF1; Ensembl ENSG00000106459
- axonal_space_transport_phenotype: symbol sa10088; levels 0-1; GO:0008088
- NDUFB8_rna: symbol sa9774; levels 0-1; GeneID 4714; Ensembl ENSG00000166136; hgnc 7703; refseq NM_005004; UniProt O95169 NDUFB8; hgnc NDUFB8
- LMX1B_rna: symbol sa10081; levels 0-1; hgnc 6654; GeneID 4010; hgnc LMX1B; Ensembl ENSG00000136944; refseq NM_001174146; UniProt O60663 LMX1B

Logical rules
- TF_space_PITX3_complex: level 1 if sa11241 = 0 or sa11315 = 1; otherwise 0
   inputs: LRRK2 (inhibits), PBX1 (activates)
   PMID 26123485, PMID 27354364
- TF_space_NR4A2_complex: level 1 if (sa11650 = 1 or sa6022 = 1 or sa10095 = 1 or sa11651 = 1) and sa6075 = 1 and sa11648 = 0 and sa10259 = 0 and sa11649 = 0; otherwise 0
   inputs: NR4A2_nucleus (sa6075) (activates), PIAS4 (inhibits), NCOR2 (inhibits), SNCA (inhibits), PITX3 (activates), PIN1 (activates), FOXA2 (activates), RXRA (activates)
   PMID 28348207, PMID 19144721, PMID 16731528, PMID 20049900, PMID 22789442, PMID 24874548
- NKX6-1_rna: level 1 if csa1596 = 1; otherwise 0
   inputs: TF_space_FOXA1/2_complex (activates)
   PMID 20035737
- LMX1A_rna: level 1 if csa1596 = 1; otherwise 0
   inputs: TF_space_FOXA1/2_complex (activates)
   PMID 19607821, PMID 25249938
- VIP_rna: level 1 if csa1548 = 1; otherwise 0
   inputs: TF_space_NR4A2_complex (activates)
   PMID 19144721
- EN1_rna: level 1 if csa1596 = 1; otherwise 0
   inputs: TF_space_FOXA1/2_complex (activates)
   PMID 26283356, PMID 25249938
- COX5B_rna: level 1 if csa1548 = 1; otherwise 0
   inputs: TF_space_NR4A2_complex (activates)
   PMID 23341612
- RET_rna: level 1 if csa1548 = 1; otherwise 0
   inputs: TF_space_NR4A2_complex (activates)
   PMID 23220632, PMID 26555190, PMID 16243425, PMID 26490873
- DDC_rna: level 1 if csa1548 = 1 or csa1596 = 1; otherwise 0
   inputs: TF_space_NR4A2_complex (activates), TF_space_FOXA1/2_complex (activates)
   PMID 16243425, PMID 26283356, PMID 25249938
- TFEB_rna: level 1 if csa1594 = 1; otherwise 0
   inputs: TF_space_LMX1A/B_complex (activates)
   PMID 23610405, PMID 26007211
- RXRA: level 1 if sa11652 = 1; otherwise 0
   inputs: retinoic_space_acid_simple_molecule (activates)
   PMID 22069189, PMID 17592014, PMID 25798108
- GDNF_rna: level 1 if csa1549 = 1; otherwise 0
   inputs: TF_space_PITX3_complex (activates)
   PMID 21900559, PMID 19754401, PMID 25501001
- CFLAR_rna: level 1 if csa1548 = 1; otherwise 0
   inputs: TF_space_NR4A2_complex (activates)
   PMID 20566846
- KIF1A_rna: level 1 if csa1594 = 1; otherwise 0
   inputs: TF_space_LMX1A/B_complex (activates)
   PMID 25915474
- COX8A_rna: level 1 if csa1548 = 1; otherwise 0
   inputs: TF_space_NR4A2_complex (activates)
   PMID 23341612
- TH_rna: level 1 if csa1548 = 1 or csa1596 = 1 or csa1549 = 1 or sa8825 = 0; otherwise 0
   inputs: TF_space_NR4A2_complex (activates), TF_space_FOXA1/2_complex (activates), TF_space_PITX3_complex (activates), SFPQ (inhibits)
   PMID 23341612, PMID 16243425, PMID 26283356, PMID 25249938, PMID 19754401, PMID 16731528
- ALDH1A1_rna: level 1 if csa1548 = 1 or csa1596 = 1 or csa1549 = 1; otherwise 0
   inputs: TF_space_NR4A2_complex (activates), TF_space_FOXA1/2_complex (activates), TF_space_PITX3_complex (activates)
   PMID 19144721, PMID 26283356, PMID 25249938, PMID 22069189, PMID 19144721, PMID 25501001
- ADCYAP1_rna: level 1 if csa1548 = 1; otherwise 0
   inputs: TF_space_NR4A2_complex (activates)
   PMID 20566846
- mitochondrial_space_biogenesis_phenotype: level 1 if sa9776 = 1 or sa9774 = 1 or sa9779 = 1 or sa9777 = 1 or sa9775 = 1; otherwise 0
   inputs: COX5A_rna (activates), NDUFB8_rna (activates), COX6A1_rna (activates), COX5B_rna (activates), COX8A_rna (activates)
   PMID 21179059, PMID 21179059, PMID 21179059, PMID 21179059, PMID 21179059
- retinoic_space_acid_space_synthesis_phenotype: level 1 if sa10094 = 1 or sa10094 = 1; otherwise 0
   inputs: ALDH1A1_rna (activates)
   PMID 22069189, PMID 17592014, PMID 22069189, PMID 17592014
- DCTN1_rna: level 1 if csa1594 = 1; otherwise 0
   inputs: TF_space_LMX1A/B_complex (activates)
   PMID 25915474
- DRD2_rna: level 1 if csa1548 = 1 or csa1596 = 1 or csa1549 = 1; otherwise 0
   inputs: TF_space_NR4A2_complex (activates), TF_space_FOXA1/2_complex (activates), TF_space_PITX3_complex (activates)
   PMID 19144721, PMID 26283356, PMID 25501001
- COX5A_rna: level 1 if csa1548 = 1; otherwise 0
   inputs: TF_space_NR4A2_complex (activates)
   PMID 23341612
- SLC6A3_rna: level 1 if csa1596 = 1 or csa1549 = 1 or csa1548 = 1; otherwise 0
   inputs: TF_space_FOXA1/2_complex (activates), TF_space_PITX3_complex (activates), TF_space_NR4A2_complex (activates)
   PMID 26283356, PMID 19780901, PMID 22069189, PMID 26123485, PMID 16243425
- DYNC1H1_rna: level 1 if csa1594 = 1; otherwise 0
   inputs: TF_space_LMX1A/B_complex (activates)
   PMID 25915474
- EN1: level 1 if csa1549 = 0; otherwise 0
   inputs: TF_space_PITX3_complex (inhibits)
   PMID 22069189, PMID 23863478
- PRKAA2_rna: level 1 if csa1548 = 1; otherwise 0
   inputs: TF_space_NR4A2_complex (activates)
   PMID 20566846
- PARK7: level 1 if sa11648 = 1; otherwise 0
   inputs: PIAS4 (activates)
   PMID 15976810
- SLC18A2_rna: level 1 if csa1548 = 1 or csa1549 = 1 or csa1596 = 1; otherwise 0
   inputs: TF_space_NR4A2_complex (activates), TF_space_PITX3_complex (activates), TF_space_FOXA1/2_complex (activates)
   PMID 23341612, PMID 16243425, PMID 19780901, PMID 22069189, PMID 26123485, PMID 25501001
- SESN3_rna: level 1 if csa1548 = 1; otherwise 0
   inputs: TF_space_NR4A2_complex (activates)
   PMID 20566846
- PITX3_rna: level 1 if csa1548 = 1; otherwise 0
   inputs: TF_space_NR4A2_complex (activates)
   PMID 22363463
- SFPQ: level 1 if sa8822 = 0; otherwise 0
   inputs: PARK7 (inhibits)
   PMID 16731528
- BDNF_rna: level 1 if csa1548 = 1 or csa1549 = 1; otherwise 0
   inputs: TF_space_NR4A2_complex (activates), TF_space_PITX3_complex (activates)
   PMID 22294685, PMID 21900559, PMID 19754401, PMID 25501001
- KLC1_rna: level 1 if csa1594 = 1; otherwise 0
   inputs: TF_space_LMX1A/B_complex (activates)
   PMID 25915474
- FOXO1_rna: level 1 if csa1594 = 1; otherwise 0
   inputs: TF_space_LMX1A/B_complex (activates)
   PMID 25915474
- dopamine_space_metabolism_phenotype: level 1 if sa9781 = 1 or sa9782 = 1 or sa9784 = 1 or sa11281 = 1 or sa11654 = 1 or sa9781 = 1 or sa9782 = 1 or sa9784 = 1 or sa10094 = 1 or sa11281 = 1 or sa11655 = 1 or sa11655 = 1 or sa10094 = 1; otherwise 0
   inputs: SLC18A2_rna (activates), DDC_rna (activates), DRD2_rna (activates), SLC6A3_rna (activates), GCH1_rna (activates), ALDH1A1_rna (activates), TH_rna (activates)
   PMID 16243425, PMID 16243425, PMID 16243425, PMID 16243425, PMID 22194714, PMID 17394463
- COX6A1_rna: level 1 if csa1548 = 1; otherwise 0
   inputs: TF_space_NR4A2_complex (activates)
   PMID 23341612
- SOD1_rna: level 1 if csa1548 = 1; otherwise 0
   inputs: TF_space_NR4A2_complex (activates)
   PMID 23341612, PMID 20566846
- MAP1B_rna: level 1 if csa1594 = 1; otherwise 0
   inputs: TF_space_LMX1A/B_complex (activates)
   PMID 25915474
- FOXO3_rna: level 1 if csa1594 = 1; otherwise 0
   inputs: TF_space_LMX1A/B_complex (activates)
   PMID 25915474
- autophagy_phenotype: level 1 if sa10077 = 1; otherwise 0
   inputs: TFEB_rna (activates)
   PMID 23610405, PMID 26007211
- PITX3: level 1 if sa5936 = 1 and sa10092 = 0; otherwise 0
   inputs: PITX3_rna (activates), MIR133B_rna (inhibits)
   PMID 19754401, PMID 17761882
- NR4A2_nucleus (sa8823): level 1 if sa6075 = 1 and sa11648 = 1; otherwise 0
   inputs: NR4A2_nucleus (sa6075) (activates), PIAS4 (activates)
   PMID 23358114
- neuron_space_survival_phenotype: level 1 if sa10258 = 1 or sa5942 = 1 or sa10258 = 1 or sa9780 = 1; otherwise 0
   inputs: BDNF_rna (activates), GDNF_rna (activates), RET_rna (activates)
   PMID 21900559, PMID 19754401, PMID 19754401, PMID 22294685, PMID 23220632, PMID 26555190
- pacemaking_space_activity_phenotype: level 1 if sa11659 = 1; otherwise 0
   inputs: KCNJ6_rna (activates)
   PMID 26431946
- KCNJ6_rna: level 1 if csa1549 = 1; otherwise 0
   inputs: TF_space_PITX3_complex (activates)
   PMID 26431946, PMID 15691706
- GCH1_rna: level 1 if csa1548 = 1; otherwise 0
   inputs: TF_space_NR4A2_complex (activates)
   PMID 22194714, PMID 17394463
- MIR133B_rna: level 1 if csa1549 = 1; otherwise 0
   inputs: TF_space_PITX3_complex (activates)
   PMID 19754401
- NR4A2_rna: level 1 if csa1594 = 1 or csa1596 = 1; otherwise 0
   inputs: TF_space_LMX1A/B_complex (activates), TF_space_FOXA1/2_complex (activates)
   PMID 25915474, PMID 26283356, PMID 23637192, PMID 25249938
- RGS6_rna: level 1 if csa1549 = 1; otherwise 0
   inputs: TF_space_PITX3_complex (activates)
   PMID 25501001
- NRF1_rna: level 1 if csa1594 = 1; otherwise 0
   inputs: TF_space_LMX1A/B_complex (activates)
   PMID 27407143
- axonal_space_transport_phenotype: level 1 if sa10072 = 1 or sa10075 = 1 or sa10071 = 1 or sa10074 = 1 or sa10073 = 1; otherwise 0
   inputs: KIF1A_rna (activates), MAP1B_rna (activates), KLC1_rna (activates), DYNC1H1_rna (activates), DCTN1_rna (activates)
   PMID 25915474, PMID 25915474, PMID 25915474, PMID 25915474, PMID 25915474
- NDUFB8_rna: level 1 if csa1548 = 1; otherwise 0
   inputs: TF_space_NR4A2_complex (activates)
   PMID 23341612
- LMX1B_rna: level 1 if csa1596 = 1; otherwise 0
   inputs: TF_space_FOXA1/2_complex (activates)
   PMID 19607821, PMID 25249938

This is source.raw (SBML model, repository sybila/biodivine-boolean-models).